AT1G14910, putative clathrin assembly protein (Arabidopsis thaliana)
============================================================

Lipid-related gene in the LIPID MAPS Proteome Database (LMP011177). Gene ID 838056. UniProt P94017.

Synonyms: F10B6.32; F10B6_32
Alternate names: putative clathrin assembly protein
Similarity: Contains 1 ENTH (epsin N-terminal homology) domain. {ECO:0000255 PROSITE-ProRule:PRU00243}.
Subcellular Location: Membrane, clathrin-coated pit {ECO:0000250}. Golgi apparatus {ECO:0000250}. Cytoplasmic vesicle, clathrin- coated vesicle {ECO:0000250}. Note=Colocalized with clathrin in the Golgi area. {ECO:0000250}.
Tissue Specificity: Expressed in the whole plant. {ECO:0000269 PubMed:10231030}.
GO function: 1-phosphatidylinositol binding (IEA)
GO process: clathrin coat assembly (IEA); endocytosis (IEA)
GO component: Golgi apparatus (IEA); clathrin coat (IEA); coated pit (IEA); cytoplasmic vesicle (IEA)
Domains: AP180 N-terminal homology (ANTH) domain; ENTH_VHS; Epsin-like_N; Phosphoinositide-binding clathrin adaptor, domain 2